# safA-coxA

Organism: Bacillus subtilis 168
Source: DBTBS 4.1

Genes
Genes Synonyms Direction Genome position Function COG ID
safA yrbA - 2844675..2845838 COG1388M
coxA yrbB - 2843931..2844527

 

Operon evidence: Northern blotting (2.0 kb transcript)
Reference: Takamatsu H, et al. (1999)
Comments: Readthrough terminator downstream of safA, leading to a 1.2 kb safA monocistronic transcript. An internal promoter in front of coxA leads to a 0.7 kb coxA monocistronic transcript.

Promoters

Binding factor Regulation Location Absolute position Binding seq.(cis-element) Experimental evidence
SigE Promoter -42:+4 2845891..2845936 TCCTTTACTCATAACTTCTTTTGTTCAGGCATATGTTGTGAAGAAA Takamatsu H, et al. (1999): PE

Terminator

Terminator sequence Absolute position Position from stop codon Free energy [kcal/mol] Downstream of
GGAAGGGCTGCCGGAAGTGATATTCGGCAGCCTTTTTCTTTGCATCA
     >>>>>>>>>>       <<<<<<<<<<
2843896..2843922
9..35
-19.5
coxA
